CMP phosphorylation

Organism: Homo sapiens
Source: HumanCyc 17.1

Reaction steps:
1. CMP + ATP <=> ADP + CDP (EC 2.7.4.14, 2.7.4.25; RXN-11832)
   enzyme: CMP kinase, encoded by CMPK1
2. CDP + ATP => ADP + CTP (EC 2.7.4.6; CDPKIN-RXN)
   enzyme: Nucleoside diphosphate kinase 6, encoded by NME6
   enzyme: Nucleoside diphosphate kinase 7, encoded by NME7
   enzyme: nucleoside diphosphate kinase, encoded by NME4; located in mitochondrion; evidence: experimental, PMID 9098850. Note: Nucleotide diphosphate (NDP) kinases are ubiquitious hexameric enzymes that catalyze the exchange of γ phosphates between nucleoside di and triphosphates. They all have a conserved histidine residue that is transiently phosphorylated during the catalytic reaction [PMID 9099850]. These enzymes play a vital role in maintaining a balance in cellular nucleoside phosphates. NDP kinases are localized to different cellular compartments. This novel enzyme was discovered by screening a human gastric cDNA library. It was found to localize to the mitochondria where it is associated with the mitochondrial membrane [PMID 10799505]. It may play a role in maintaining nucleoside phosphates for proper mitchondrial function.
   enzyme: Nucleoside diphosphate kinase 3, encoded by NME3
   enzyme: Nucleoside diphosphate kinase homolog 5, encoded by NME5
   enzyme: Putative nucleoside diphosphate kinase, encoded by O60361
   enzyme: CDP kinase, encoded by NME1 + NME2; evidence: experimental, PMID 9924799. Note: The eukaryotic nucleoside diphosphate kinase is a hexamer composed of any combination of nucleoside diphosphate kinase A and nucleoside diphosphate kinase B subunits (most prokaryotes have a tetrameric enzyme). The subunits are encoded by the HS00300 and HS04463 genes, respectively, both of which are located on chromosome 17 [PMID 1988104, 8406509, 7685630, 8270257]. The enzyme is expressed ubiquitously [PMID 11998956]. The enzyme is multifunctional, and catalyzes the following biochemical reactions [PMID 12009894]: (1) Phosphotransferring activity from mainly ATP to cognate NDPs generating nucleoside triphosphates (NTPs). (2) Autophosphorylation activity from ATP and GTP. (3) Protein kinase (phosphotransferring) activity phosphorylating proteins such as myelin basic protein. Both subunits have been cloned, expressed in E. coli, and purified to homogeneity [PMID 9488696]. nucleoside diphosphate kinase A has been crystallized [PMID 11835509]. While NDP kinase can function to provide NTPs as a housekeeping enzyme, it also has some other functions. NDK-A and -B were shown to be identical to the tumor suppressor proteins nm23-H1 and nm23-H2, respectively. The proteins have been demonstrated to be powerful metastasis suppressors [PMID 2509941, 7916650, 9513729, 11776896, 11319942, 11918081]. In addition, the proteins may play a role in signal transduction [PMID 12848342, 12848341]. The enzyme has been found as a key molecule in breast tumor angiogenesis [PMID 18851697]. Mutations in the genes were linked to several types of tumors [PMID 2015608, 11960382, 12452062, 12174914, 12405283, 12137595].

Genes (10): CMPK1, NME6, NME7, NME4, NME3, NME5, O60361, NME1, NME2, CMPK2

Identifier: PWY-7205
Pathway class: Pyrimidine Nucleotide Salvage
